MARK3: innate immunity interactions
Curated in InnateDB. Organism: Homo sapiens.

Phosphorylation of Ksr1 by MARK3 (phosphorylation; MARK3 as enzyme, Ksr1 as enzyme target). protein kinase assay, PMID 12941695; protein kinase assay, PMID 11741534